RHOV GTPase cycle

Organism: Homo sapiens
Source: Reactome R-HSA-9013424

Parent pathway: RHO GTPase cycle

RHOV (also known as Chp) is an atypical RHO GTPase that is thought to be constitutively active due to its high intrinsic guanine nucleotide exchange activity. No guanine nucleotide exchange factors (GEFs) nor GTPase activator proteins (GAPs) that act on RHOV have been identified. RHOV is expressed at very low levels. The expression of RHOV is detected during embryonic development in fish (Tay et al. 2010), frog (Guémar et al. 2007) and chicken (Notarnicola et al. 2008). RHOV is involved in neural crest formation, where its expression is induced downstream of WNT signaling. RHOV is thought to regulate cell adhesion, as its zebrafish orthologue is required for proper localization of E-cadherin and beta-catenin at adherens junctions. RHOV activates JNK and induces apoptosis in rat pheochromocytoma cell line PC12 (Shepelev et al 2011) and in macrophages (Song et al. 2015).
RHOV gene overexpression is a molecular marker of human lung adenocarcinoma (Shepelev and Korobko 2013, Shukla et al. 2017, Ma et al. 2020, Zhang et al. 2020), where RHOV is likely to act as an oncogene (Chen et al. 2021).
For review, please refer to Faure and Fort 2015, and Hodge and Ridley 2020.
References, PMID: 18351666, 17761159, 33767988, 29189096, 31956375, 33195688, 26555387, 27707839, 20405038, 25354898, 24388711, 21686277

Steps in order:

Reaction 1: RHOV binds GTP
RHOV can bind both GTP and GDP, and interacts with effectors when in active, GTP-bound state (Aronheim et al. 1998, Shepelev and Korobko 2012). It should be noted that the binding of both GTP and GDP has never been experimentally confirmed for RHOV in a proper biochemical way. All the assumptions for GTP and GDP binding are inferred from the use of G40V/Q89L “active, GTPase deficient” and S45N “inactive” mutants. Based on the sequence similarity between RHOV and RHOU, it is assumed that RHOV possesses high intrinsic guanine nucleotide exchange activity, but this has not been experimentally confirmed.
GTP [cytosol] + RHOV:GDP [plasma membrane] → RHOV:GTP [plasma membrane] + GDP [cytosol]
Where:
  RHOV:GDP = complex of RHOV, GDP
  RHOV:GTP = complex of RHOV, GTP
References, PMID: 9778532, 22339630
Next: step 2

Reaction 2: RHOV binds effectors at the plasma membrane
In its active GTP bound form, RHOV activates the following effectors:
PAK1 (Weisz Hubsman et al. 2007; Bagci et al. 2020)
PAK2 (Aronheim et al. 1998; Bagci et al. 2020)
PAK6 (Shepelev and Korobko 2012)
The functional consequences of the interaction have only been established for RHOV and PAK1 (Weisz Hubsman et a. 2007).
The following candidate RHOV effectors were identified in the high throughput screens by Aspenström et al. 2004 and Bagci et al. 2020; the biological roles of these interactions have not been characterized:
ARHGEF7 (Bagci et al. 2020)
CCP110 (Bagci et al. 2020)
CDC42 (Bagci et al. 2020)
CEP97 (Bagci et al. 2020)
CLTC (Bagci et al. 2020)
DEPDC1B (Bagci et al. 2020)
DLG5 (Bagci et al. 2020)
DST (Bagci et al. 2020)
EPHA2 (Bagci et al. 2020)
GIT1 (Bagci et al. 2020)
GIT2 (Bagci et al. 2020)
IQGAP1 (Bagci et al. 2020)
MAP3K11 (Aspenström et al. 2004)
MAP3K21 (Bagci et al. 2020)
MYH11 (Bagci et al. 2020)
MYL12B (Bagci et al. 2020)
MYO6 (Bagci et al. 2020)
NCK1 (Bagci et al. 2020)
NCK2 (Bagci et al. 2020);
PAK4 (Aspenström et al. 2004; Bagci et al. 2020: weak interaction)
PARD6A (Aspenström et al. 2004)
PARD6B (Bagci et al. 2020: weak interaction)
PEAK1 (Bagci et al. 2020)
SH3RF1 (Bagci et al. 2020)
SPTAN1 (Bagci et al. 2020)
SPTBN1 (Bagci et al. 2020)
TPM3 (Bagci et al. 2020)
TPM4 (Bagci et al. 2020)
TXNL1 (Bagci et al. 2020)
USP9X (Bagci et al. 2020)
VANGL1 (Bagci et al. 2020)
WASL (Aspenström et al. 2004; Bagci et al. 2020)
WDR6 (Bagci et al. 2020)
ZNF512B (Bagci et al. 2020)
Active RHOV does not bind the following putative effector proteins which do bind active RHOU:
HGS (Bagci et al. 2020)
PAK3 (Bagci et al. 2020)
STAM (Bagci et al. 2020)
STAM2 (Bagci et al. 2020)
WWP2 (Bagci et al. 2020)
RHOV:GTP [plasma membrane] + RHOV effectors [cytosol] → RHOV:GTP:RHOV effectors [plasma membrane]
Where:
  RHOV effectors = any of PAK1 dimer, PAK2 dimer, PAK6, ARHGAP12, ARHGEF7, CCP110, CDC42, CEP97, CLTC, Depdc1B, DLG5, DST, EphA2, GIT1, GIT2, 2xIQGAP1, MAP3K11, MYO9A, NCK1, NCK2, PAK4, PARD6A, PARD6B, PEAK1, PIK3R1, SH3RF1, SPTAN1, SPTBN1, TPM3, TPM4, TXNL1, USP9X, VANGL1, WASL, WDR6, ZNF512B
  PAK1 dimer = complex of 2 PAK1
  PAK2 dimer = complex of 2 PAK2
  2xIQGAP1 = complex of 2 IQGAP1
  RHOV:GTP:RHOV effectors = complex of RHOV:GTP, RHOV effectors
References, PMID: 31871319, 9778532, 17355222, 22339630, 14521508

Members (37): ARHGAP12, ARHGEF7, CCP110, CDC42, CEP97, CLTC, DEPDC1B, DLG5, DST, EPHA2, GIT1, GIT2, IQGAP1, MAP3K11, MYO9A, NCK1, NCK2, PAK1, PAK2, PAK4, PAK6, PARD6A, PARD6B, PEAK1, PIK3R1, RHOV, SH3RF1, SPTAN1, SPTBN1, TPM3, TPM4, TXNL1, USP9X, VANGL1, WASL, WDR6, ZNF512B